Imp3 (MGI:MGI:1916119)
GO-CAM causal activity model. Organism: Mus musculus.

Annotated activities:
- Imp3 acts causally upstream of or within rRNA processing [genetic interaction: PMID 12655004]
Other statements:
- Imp3 (located in nucleolus) [sequence orthology: GO_REF:0000008]
- Imp3 (part of Mpp10 complex) [sequence orthology: GO_REF:0000008]
- Imp3 (part of preribosome) [sequence orthology: GO_REF:0000008]